Calvin cycle in Chlorobium chlorochromatii (strain CaD3)

Class: Carbohydrate biosynthesis

Member: Fructose-1,6-bisphosphatase class 1, gene fbp (Cag_0602), UniProt Q3AT00, EC 3.1.3.11
  beta-D-fructose 1,6-bisphosphate + H2O = beta-D-fructose 6-phosphate + phosphate [RHEA:11064]
  Cofactors: Mg(2+)
  Location: Cytoplasm
  Evidence for the pathway: by sequence model
